MDL 72567
Rattus norvegicus, Comparative Toxicogenomics Database, MeSH C048349

Effects on cell and tissue processes:
- MDL 72567 affects cardiac muscle contraction, in Blood Vessels (PMID 2444800)
- MDL 72567 results in decreased regulation of blood pressure, in Blood Vessels (PMID 2444800)
- MDL 72567 affects regulation of heart rate, in Heart (PMID 2441155)
- MDL 72567 results in decreased regulation of heart rate, in Heart (PMID 2444800)
